Organism: Rattus norvegicus
Source: miRTarBase
Content: experimentally tested microRNA to target interactions; genes are those of the organism named

Repressed targets with strong evidence (2):
- LOC102551149 (uncharacterized LOC102551149): Immunohistochemistry (IHC), Luciferase reporter assay, qRT-PCR, Western blotting; PMID 32306379
- Pten (phosphatase and tensin homolog): Immunohistochemistry (IHC), Luciferase reporter assay, qRT-PCR, Western blotting; PMID 32306379

microRNA: rno-miR-23a-5p
